fipronil
Ctenocephalides felis, Comparative Toxicogenomics Database, MeSH C082360

Fipronil results in decreased activity of protein:
- RDL (PMID 24365472)

Fipronil results in decreased activity of protein alternative form:
- RDL (PMID 24365472)
